One subsystem of iSynCJ816, a genome-scale metabolic model of Synechocystis sp. PCC 6803: 2 reactions and 2 genes.
The model file names no subsystems; reactions are grouped by the subsystem or pathway that their identifiers have in BiGG, VMH, KEGG or MetaCyc, so a group may be only a fragment of its pathway.

1. Nicotinate-mononucleotide adenylyltransferase, EC 6.3.5.1
   ATP C10H12N5O13P3 + Deamino-NAD+ + L-Glutamine + H2O -> AMP C10H12N5O7P + L-Glutamate + H+ + Nicotinamide adenine dinucleotide + Diphosphate  (cytosol)
   Genes: SGL_RS11255

2. NMN synthetase, EC 2.4.2.12
   H+ + Nicotinamide + 5-Phospho-alpha-D-ribose 1-diphosphate -> NMN C11H14N2O8P + Diphosphate  (cytosol)
   Genes: SGL_RS16035

Genes: SGL_RS11255, SGL_RS16035

Subsystem: NAD Metabolism